Pathway: Secondary metabolite biosynthesis
Organism: Pochonia chlamydosporia (Nematophagous fungus) (Metacordyceps chlamydosporia)

Class: Secondary metabolite biosynthesis

Member: Non-reducing polyketide synthase rdc1, gene rdc1, UniProt B3FWT6, EC 2.3.1.-
  Function: Non-reducing polyketide synthase; part of the gene cluster that mediates the biosynthesis of radicicol, a resorcylic acid lactone (RAL) that irreversibly inhibits the HSP90 molecular chaperone, an important target for cancer chemotherapy (PubMed:18567690). The radicicol cluster encodes only two apparent post-PKS enzymes, a cytochrome P450 monooxygenase (rdc4) and a non-heme halogenase (rdc2) that could introduce the epoxide and the chlorine, respectively. If this cluster includes all the genes required for radicicol biosynthesis, the remaining structural features of radicicol are presumably generated by the PKSs rdc1 and rdc5. The C-2' ketone could arise if the R-PKS rdc5 and NR-PKS rdc1 each carry out four iterations, in contrast to the five iteration-three iteration split for the hypothemycin PKSs. The origin of the cis 5',6' double bond is not known. The radicicol R-PKS rdc5 ER domain may catalyze either double bond isomerization or reduction in the third iteration (Probable) (PubMed:18567690).
  Evidence for the pathway: experimental (PMID:18567690)
Member: Flavin-dependent halogenase rdc2, gene rdc2, UniProt B3FWT7, EC 1.14.14.-
  Function: Flavin-dependent halogenase; part of the gene cluster that mediates the biosynthesis of radicicol, a resorcylic acid lactone (RAL) that irreversibly inhibits the HSP90 molecular chaperone, an important target for cancer chemotherapy (PubMed:18567690). Within the cluster, rdc2 is involved in the chlorination of the resorcylic acid lactone (RAL) structure to convert monocillin I into radicicol (PubMed:18567690, PubMed:20827793). Also chlorinates monocillin II to produce 6-cholomonocillin II and monocillin IV to produce 13-chloromonocillin IV (PubMed:20827793, PubMed:23312946). In contrast to most fungal halogenases, rdc2 has a broad substrate specificity and can accept a variety of macrolactones as the substrates to generate chlorinated derivatives, including dihydroresorcylide, zearalenone, curvularin, or even curcumin (PubMed:20827793). Rdc2 is able to dichlorinate dihydroresorcylide and monocillin IV (PubMed:20827793). Dihydroresorcylide is first chlorinated at position 11 to produce 11-chlorodihydroresorcylide which can be further chlorinated by rdc2 at possition 13 (PubMed:20827793). Mororeover, rdc2 can incorporate bromine into dihydroresorcylide to yield the corresponding mono- and di-brominated derivatives (PubMed:20827793). Finally, rdc2 is also able to halogenate the isoquinolines 4-hydroxyisoquinoline and 6-hydroxyisoquinoline into 3-chloro-4-hydroxyisoquinoline and 5-chloro-6-hydroxyisoquinoline, respectively (PubMed:23312946). The radicicol cluster encodes only two apparent post-PKS enzymes, a cytochrome P450 monooxygenase (rdc4) and a non-heme halogenase (rdc2) that could introduce the epoxide and the chlorine, respectively. If this cluster includes all the genes required for radicicol biosynthesis, the remaining structural features of radicicol are presumably generated by the PKSs rdc1 and rdc5. The C-2' ketone could arise if the R-PKS rdc5 and NR-PKS rdc1 each carry out four iterations, in contrast to the five iteration-three iteration split for the hypothemycin PKSs. The origin of the cis 5',6' double bond is not known. The radicicol R-PKS rdc5 ER domain may catalyze either double bond isomerization or reduction in the third iteration (Probable) (PubMed:18567690).
  Evidence for the pathway: experimental (PMID:18567690)
Member: Cytochrome P450 monooxygenase rdc4, gene rdc4, UniProt B3FWT9, EC 1.-.-.-
  Cofactors: heme
  Function: Cytochrome P450 monooxygenase; part of the gene cluster that mediates the biosynthesis of radicicol, a resorcylic acid lactone (RAL) that irreversibly inhibits the HSP90 molecular chaperone, an important target for cancer chemotherapy (PubMed:18567690). The radicicol cluster encodes only two apparent post-PKS enzymes, a cytochrome P450 monooxygenase (rdc4) and a non-heme halogenase (rdc2) that could introduce the epoxide and the chlorine, respectively. If this cluster includes all the genes required for radicicol biosynthesis, the remaining structural features of radicicol are presumably generated by the PKSs rdc1 and rdc5. The C-2' ketone could arise if the R-PKS rdc5 and NR-PKS rdc1 each carry out four iterations, in contrast to the five iteration-three iteration split for the hypothemycin PKSs. The origin of the cis 5',6' double bond is not known. The radicicol R-PKS rdc5 ER domain may catalyze either double bond isomerization or reduction in the third iteration (Probable) (PubMed:18567690).
  Evidence for the pathway: experimental (PMID:18567690)
Member: Reducing polyketide synthase rdc5, gene rdc5, UniProt B3FWU0, EC 2.3.1.-
  Function: Reducing polyketide synthase; part of the gene cluster that mediates the biosynthesis of radicicol, a resorcylic acid lactone (RAL) that irreversibly inhibits the HSP90 molecular chaperone, an important target for cancer chemotherapy (PubMed:18567690). The radicicol cluster encodes only two apparent post-PKS enzymes, a cytochrome P450 monooxygenase (rdc4) and a non-heme halogenase (rdc2) that could introduce the epoxide and the chlorine, respectively. If this cluster includes all the genes required for radicicol biosynthesis, the remaining structural features of radicicol are presumably generated by the PKSs rdc1 and rdc5. The C-2' ketone could arise if the R-PKS rdc5 and NR-PKS rdc1 each carry out four iterations, in contrast to the five iteration-three iteration split for the hypothemycin PKSs. The origin of the cis 5',6' double bond is not known. The radicicol R-PKS rdc5 ER domain may catalyze either double bond isomerization or reduction in the third iteration (Probable) (PubMed:18567690).
  Evidence for the pathway: experimental (PMID:18567690)
